Target family: Dyrk1 subfamily
Class: enzyme

Members:
dual specificity tyrosine phosphorylation regulated kinase 1A: DYRK1A (dual specificity tyrosine phosphorylation regulated kinase 1A)
dual specificity tyrosine phosphorylation regulated kinase 1B: DYRK1B (dual specificity tyrosine phosphorylation regulated kinase 1B)
dual specificity tyrosine phosphorylation regulated kinase 4: DYRK4 (dual specificity tyrosine phosphorylation regulated kinase 4)